# nephrogenic diabetes insipidus

Organism: Homo sapiens
Source: PhosphoSitePlus disease-associated sites

Proteins with decreased modification (1):
- AQP2 (aquaporin 2): S256-p decreased; PMID 16120822
